Possible Homo sapiens genes, matched automatically to the figure's text: PHEX, HTRA2, PPARA

Caption: MiR-21 silences the transcriptional regulator PPARα and many of the downstream enzymes in fatty acid metabolism that are also regulated by PPARα, including transporters and enzymes (shown in grey) of the β-oxidation metabolic pathway of fatty acids that occurs in peroxisomes and mitochondria. The consequence of miR-21 activity is to reduce metabolism of fatty acids. In addition miR-21 increases reactive oxygen species and toxin formation/accumulation. Firstly by suppressing peroxisome formation and activity, the metabolism of H2O2 is retarded by miR-21 and secondly miR-21 silences genes that inhibit ROS generation in mitochondria, including MPV17-like which exerts its inhibitory function by binding to the mitochondrial protease HrtA2. In this configuration HrtA2 is also anti-apoptotic.
Paper: MicroRNAs are potential therapeutic targets in fibrosing kidney disease: lessons from animal models. Jeremy S Duffield, et al. Drug Discov Today Dis Models. ;10(3):e127-e135. PMC4090701, F3
Pathway figure: MicroRNAs are potential therapeutic targets in fibrosing kidney disease: lessons from animal models
